Indole alkaloid biosynthetic pathway gene found in Talaromyces sp
Genome Characteristics of the Endophytic Fungus Talaromyces sp. DC2 Isolated from Catharanthus roseus (L.) G. Don. Nguyen Duc Quan, et al. J Fungi (Basel). 2024 May;10(5). PMC11122143, F4

The indole alkaloid biosynthetic pathway gene found in Talaromyces sp. DC2 is depicted by the red-colored box. AADC, aromatic L-amino acid decarboxylase
